P(1),P(2)-bis(5'-adenosyl) diphosphate + H2O = 2 AMP + 2 H(+)
Rhea reaction RHEA:60824

Left side:
- P(1),P(2)-bis(5'-adenosyl) diphosphate [P1,P2-bis(5'-adenosyl) diphosphate(2−)]: CHEBI:143965; formula C20H24N10O13P2, charge -2; SMILES Nc1ncnc2c1ncn2[C@@H]1O[C@H](COP(=O)([O-])OP(=O)([O-])OC[C@H]2O[C@@H](n3cnc4c(N)ncnc43)[C@H](O)[C@@H]2O)[C@@H](O)[C@H]1O
- H2O [water]: CHEBI:15377; formula H2O, charge 0; SMILES O
Right side:
- 2 x AMP [adenosine 5'-monophosphate(2−)]: CHEBI:456215; formula C10H12N5O7P, charge -2; SMILES Nc1ncnc2c1ncn2[C@@H]1O[C@H](COP(=O)([O-])[O-])[C@@H](O)[C@H]1O
- 2 x H(+) [hydron]: CHEBI:15378; formula H, charge 1; SMILES [H+]
Reaction SMILES (left to right): NC1=NC=NC2=C1/N=C\N2[C@@H]1O[C@H](COP(=O)([O-])OP(=O)([O-])OC[C@H]2O[C@@H](N3/C=N\C4=C3N=CN=C4N)[C@H](O)[C@@H]2O)[C@@H](O)[C@H]1O.[H]O[H]>>NC1=NC=NC2=C1N=CN2[C@@H]1O[C@H](COP(=O)([O-])[O-])[C@@H](O)[C@H]1O.NC1=NC=NC2=C1N=CN2[C@@H]1O[C@H](COP(=O)([O-])[O-])[C@@H](O)[C@H]1O.[H+].[H+]
Status: approved, chemically balanced.

Literature: PMID:12790796, PMID:28755312
